A KEGG ortholog group

Diseases
- Cerebellar hypoplasia, epilepsy, and global developmental delay (H02431)

Functional classification
- KEGG Orthology (KO) > Brite Hierarchies > Protein families: genetic information processing > Mitochondrial biogenesis
- Mitochondrial biogenesis > Mitochondrial quality control factors > Mitochondrial dynamics > Morphogenesis factors

Name of this ortholog: oxidation resistance protein 1
KEGG ortholog K25437
Symbol: OXR1

Genes in model organisms
- Homo sapiens (human): OXR1
- Mus musculus (house mouse): Oxr1
- Rattus norvegicus (rat): Oxr1
- Danio rerio (zebrafish): oxr1b, oxr1a

References
- Volkert MR et al. Functional genomics reveals a family of eukaryotic oxidation protection genes. Proc Natl Acad Sci U S A 97:14530-5 (2000) doi:10.1073/pnas.260495897
